Deleted entry
EC 1.13.1.7
Class: Oxidoreductases > Acting on single donors with incorporation of molecular oxygen (oxygenases)

Comment:
Deleted entry: 3,4-dihydroxyphenylacetate 3,4-dioxygenase

History:
EC 1.13.1.7 created 1965, transferred 1972 to EC 1.13.11.7, deleted 1980
